Pathway figure: LINC01094 promotes pancreatic cancer progression by sponging miR-577 to regulate LIN28B expression and the PI3K/AKT pathway
Paper: PMC8479296
Automatic matches of the figure's words to Homo sapiens gene names (unchecked): AGO2, LINC01094, LIN28B
